Events in order:
1. Molecular initiating event: Suppression, Constitutive androstane receptor, NR1I3 [molecular level]
2. Molecular initiating event: Inhibition, PPAR alpha [molecular level]
3. Molecular initiating event: Activation, LXR [molecular level]
4. Molecular initiating event: peroxisome proliferator activated receptor promoter demethylation [molecular level]
5. Key event: Inhibition, Mitochondrial fatty acid beta-oxidation [molecular level]
6. Key event: Activation, SREBF1 [molecular level]
7. Key event: Activation, ChREBP [molecular level]
8. Key event: Up Regulation, CD36 [molecular level]
9. Key event: Up Regulation, FAS [molecular level]
10. Key event: Up Regulation, Acetyl-CoA carboxylase-1 (ACC-1) [molecular level]
11. Key event: Increased, De Novo FA synthesis [cellular level]
12. Key event: Up Regulation, SCD-1 [molecular level]
13. Key event: Increased, Fatty acid influx [cellular level]
14. Key event: Accumulation, Fatty acid [organ level]
15. Key event: Increased, Triglyceride formation [cellular level]
16. Adverse outcome: Increase, Liver steatosis [organ level]

Causal links:
- Suppression, Constitutive androstane receptor, NR1I3 leads to Activation, LXR (adjacent, evidence high, quantitative understanding high)
- Suppression, Constitutive androstane receptor, NR1I3 leads to peroxisome proliferator activated receptor promoter demethylation (adjacent, evidence high, quantitative understanding high)
- Inhibition, PPAR alpha leads to Inhibition, Mitochondrial fatty acid beta-oxidation (adjacent, evidence high)
- Activation, LXR leads to Activation, SREBF1 (adjacent, evidence high, quantitative understanding high)
- Activation, LXR leads to Activation, ChREBP (adjacent, evidence high, quantitative understanding high)
- peroxisome proliferator activated receptor promoter demethylation leads to Activation, SREBF1 (adjacent, evidence moderate, quantitative understanding moderate)
- Activation, LXR leads to Up Regulation, CD36 (adjacent, evidence high, quantitative understanding high)
- Activation, LXR leads to Up Regulation, FAS (adjacent, evidence high, quantitative understanding high)
- Activation, LXR leads to Up Regulation, SCD-1 (adjacent, evidence high, quantitative understanding high)
- Inhibition, Mitochondrial fatty acid beta-oxidation leads to Accumulation, Fatty acid (adjacent)
- Activation, LXR leads to Up Regulation, Acetyl-CoA carboxylase-1 (ACC-1) (adjacent, evidence high)
- peroxisome proliferator activated receptor promoter demethylation leads to Increased, Fatty acid influx (adjacent, evidence moderate, quantitative understanding moderate)
- Activation, ChREBP leads to Increased, De Novo FA synthesis (adjacent, evidence high, quantitative understanding high)
- Activation, SREBF1 leads to Up Regulation, SCD-1 (adjacent, evidence high, quantitative understanding high)
- Up Regulation, FAS leads to Increased, De Novo FA synthesis (adjacent, evidence high, quantitative understanding high)
- Up Regulation, CD36 leads to Increased, Fatty acid influx (adjacent, evidence high, quantitative understanding high)
- Up Regulation, SCD-1 leads to Increased, Triglyceride formation (adjacent, evidence high, quantitative understanding high)
- Increased, De Novo FA synthesis leads to Accumulation, Fatty acid (adjacent, evidence high)
- Increased, Fatty acid influx leads to Accumulation, Fatty acid (adjacent, evidence high)
- Accumulation, Fatty acid leads to Increased, Triglyceride formation (adjacent)
- Accumulation, Fatty acid leads to Increase, Liver steatosis (adjacent)
- Increased, Triglyceride formation leads to Increase, Liver steatosis (adjacent, evidence high, quantitative understanding high)
- Activation, LXR leads to Inhibition, PPAR alpha (non-adjacent)
- Up Regulation, Acetyl-CoA carboxylase-1 (ACC-1) leads to Increased, De Novo FA synthesis (non-adjacent, evidence high)

Taxa (evidence): human, mouse, rat (moderate)

Name: NR1I3 (CAR) suppression leading to hepatic steatosis
Adverse outcome pathway 58, AOP-Wiki. Short name: NR1I3 suppression to steatosis

Evidence for chemical initiation (peroxisome proliferator activated receptor promoter demethylation):
1.1 Binding and activation of receptor
PPARγ ligands thiazolidinediones (Rosiglitazone, Pioglitazone, Troglitazone) (Lehmann et al. 1995), (Forman et al. 1995), (Willson et al. 2000).
Phthalates
MEHP (CAS 4376-20-9) directly binds to PPARγ (Lapinskas et al. 2005), (ToxCastTM Data)in vitro and in silico (Feige et al. 2007), (Rotman et al. 2008), (Kaya et al. 2006) and activates this receptor in transactivation assays (Maloney & Waxman 1999), (Hurst & Waxman 2003b), (Venkata et al. 2006), (ToxCastTM Data). In summary, there is experimental in vitro evidence for binding and transcriptional activation of PPARγ. DEHP (CAS 117-81-7) was not found to bind and activate PPARγ (Lapinskas et al. 2005), (Maloney & Waxman 1999). However recent studies show activation of PPARγ by DEHP(ToxCastTM Data), (Pereira-Fernandes et al. 2013). DEHP was also found to increase the levels of PPARγ in vitro (Lin et al. 2011). Notably, PPARγ is responsive to DEHP in vitro and is translocated to the nucleus (in primary Sertoli cells) (Dufour et al. 2003), (Bhattacharya et al. 2005).
Parabens
Butylparaben was not found to bind to the PPARγ (ToxCastTM Data), but activated the human PPARγ (ToxCastTM Data), (Pereira-Fernandes et al. 2013) and mPPARγ in reporter gene assay (Taxvig et al., 2012).
Phenols
Bisphenol A was not found to bind to the PPARγ (ToxCastTM Data), but activated the human PPARγ (ToxCastTM Data), (Pereira-Fernandes et al. 2013) but not mouse PPARγ (Taxvig et al., 2012) in reporter gene assay. BPA was also reported to increase PPARγ (mRNA) in ovarian granulosa cell line and human luteinized granulosa cells (Kwintkiewicz, Nishi, Yanase, & Giudice, 2010).
Organotin
Tributyltin (TBT) activates all three heterodimers of PPAR with RXR, primarily through its interaction with RXR (le Maire et al. 2009).
1.2 Activation of target genes
MEHP activation of endogenous PPARγ target genes was evidenced by the stimulation of PPARγ-dependent adipogenesis in the 3T3-L1 cell differentiation model (Hurst & Waxman, 2003).

Regulatory relevance (Increase, Liver steatosis):
Steatosis is a regulatory endpoint and has been used as an endpoint in many US EPA assessments, including IRIS assessments.